Curated chemical-gene interactions, Comparative Toxicogenomics Database
Organism: Rattus norvegicus

The compound results in increased expression of protein:
- Aldh2, Bmp2 (PMID 28017615)

The compound results in increased activity of protein:
- Aldh2 (PMID 24496638)

The compound results in increased expression of mRNA:
- Bmp2 (PMID 28017615)

Interactions in context:
- ALDH2 protein affects the reaction [the compound results in increased expression of ALDH2 protein] (PMID 28017615)
- ALDH2 protein affects the reaction [the compound results in increased expression of BMP2 protein] (PMID 28017615)
- the compound inhibits the reaction [Acetaldehyde results in decreased expression of ALDH2 protein] (PMID 28017615)
- the compound inhibits the reaction [Glucose results in decreased expression of ALDH2 protein] (PMID 29128638)
- 3-methyladenine inhibits the reaction [the compound inhibits the reaction [Glucose results in decreased expression of ATG5 protein]] (PMID 29128638)
- the compound inhibits the reaction [Glucose results in decreased expression of ATG5 protein] (PMID 29128638)
- Sirolimus promotes the reaction [the compound inhibits the reaction [Glucose results in decreased expression of ATG5 protein]] (PMID 29128638)
- ULK1 protein affects the reaction [the compound inhibits the reaction [Glucose results in decreased expression of ATG5 protein]] (PMID 29128638)
- the compound inhibits the reaction [Rotenone results in increased expression of BAX protein] (PMID 25263579)
- the compound inhibits the reaction [Acetaldehyde results in decreased expression of BMP2 protein] (PMID 28017615)
- the compound results in increased expression of and results in increased secretion of BMP2 protein (PMID 28017615)
- the compound inhibits the reaction [Rotenone results in increased activity of CASP3 protein] (PMID 25263579)
- the compound inhibits the reaction [Rotenone results in increased activity of CASP9 protein] (PMID 25263579)
- 3-methyladenine inhibits the reaction [the compound inhibits the reaction [Glucose results in decreased expression of MAP1LC3B protein]] (PMID 29128638)
- the compound inhibits the reaction [Glucose results in decreased expression of MAP1LC3B protein] (PMID 29128638)
- Sirolimus promotes the reaction [the compound inhibits the reaction [Glucose results in decreased expression of MAP1LC3B protein]] (PMID 29128638)
- ULK1 protein affects the reaction [the compound inhibits the reaction [Glucose results in decreased expression of MAP1LC3B protein]] (PMID 29128638)
- 3-methyladenine inhibits the reaction [the compound inhibits the reaction [Glucose results in increased expression of SQSTM1 protein]] (PMID 29128638)
- the compound inhibits the reaction [Glucose results in increased expression of SQSTM1 protein] (PMID 29128638)
- Sirolimus promotes the reaction [the compound inhibits the reaction [Glucose results in increased expression of SQSTM1 protein]] (PMID 29128638)
- ULK1 protein affects the reaction [the compound inhibits the reaction [Glucose results in increased expression of SQSTM1 protein]] (PMID 29128638)
- 3-methyladenine affects the reaction [the compound affects the reaction [Glucose affects the phosphorylation of ULK1 protein]] (PMID 29128638)
- bafilomycin A1 affects the reaction [the compound affects the reaction [Glucose affects the phosphorylation of ULK1 protein]] (PMID 29128638)
- the compound affects the reaction [Glucose affects the phosphorylation of ULK1 protein] (PMID 29128638)
- Sirolimus affects the reaction [the compound affects the reaction [Glucose affects the phosphorylation of ULK1 protein]] (PMID 29128638)
- ULK1 protein affects the reaction [the compound affects the reaction [Glucose affects the phosphorylation of ULK1 protein]] (PMID 29128638)

Effects on cell and tissue processes:
- the compound inhibits the reaction [Acetaldehyde results in decreased alkaline phosphatase activity], in Skull, Osteoblasts, Cells, Cultured (PMID 28017615)
- the compound results in increased alkaline phosphatase activity, in Skull, Osteoblasts, Cells, Cultured (PMID 28017615)
- 3-methyladenine inhibits the reaction [the compound inhibits the reaction [Glucose results in increased apoptotic process]], in Heart, Myoblasts, Cell Line (PMID 29128638)
- bafilomycin A1 inhibits the reaction [the compound inhibits the reaction [Glucose results in increased apoptotic process]], in Heart, Myoblasts, Cell Line (PMID 29128638)
- the compound inhibits the reaction [Glucose results in increased apoptotic process], in Heart, Myoblasts, Cell Line (PMID 29128638)
- Sirolimus promotes the reaction [the compound inhibits the reaction [Glucose results in increased apoptotic process]], in Heart, Myoblasts, Cell Line (PMID 29128638)
- ULK1 protein affects the reaction [the compound inhibits the reaction [Glucose results in increased apoptotic process]], in Heart, Myoblasts, Cell Line (PMID 29128638)
- 3-methyladenine inhibits the reaction [the compound inhibits the reaction [Glucose results in decreased autophagosome assembly]], in Heart, Myoblasts, Cell Line (PMID 29128638)
- the compound inhibits the reaction [Glucose results in decreased autophagosome assembly], in Heart, Myoblasts, Cell Line (PMID 29128638)
- Sirolimus promotes the reaction [the compound inhibits the reaction [Glucose results in decreased autophagosome assembly]], in Heart, Myoblasts, Cell Line (PMID 29128638)
- ULK1 protein affects the reaction [the compound inhibits the reaction [Glucose results in decreased autophagosome assembly]], in Heart, Myoblasts, Cell Line (PMID 29128638)
- the compound results in increased bone growth, in Tibia, Diaphyses (PMID 28017615)
- 3-methyladenine inhibits the reaction [the compound inhibits the reaction [Glucose results in decreased cell population proliferation]], in Heart, Myoblasts, Cell Line (PMID 29128638)
- bafilomycin A1 inhibits the reaction [the compound inhibits the reaction [Glucose results in decreased cell population proliferation]], in Heart, Myoblasts, Cell Line (PMID 29128638)
- the compound inhibits the reaction [Glucose results in decreased cell population proliferation], in Heart, Myoblasts, Cell Line (PMID 29128638)
- Sirolimus promotes the reaction [the compound inhibits the reaction [Glucose results in decreased cell population proliferation]], in Heart, Myoblasts, Cell Line (PMID 29128638)
- ULK1 protein affects the reaction [the compound inhibits the reaction [Glucose results in decreased cell population proliferation]], in Heart, Myoblasts, Cell Line (PMID 29128638)
- the compound inhibits the reaction [Acetaldehyde results in increased detection of oxidative stress], in Osteoblasts, Cells, Cultured (PMID 28017615)
- the compound inhibits the reaction [Acetaldehyde results in decreased glutathione biosynthetic process], in Osteoblasts, Cells, Cultured (PMID 28017615)
- the compound inhibits the reaction [Acetaldehyde results in increased lipid catabolic process], in Osteoblasts, Cells, Cultured (PMID 28017615)
- ALDH2 protein affects the reaction [the compound results in increased osteoblast differentiation], in Osteoblasts, Cells, Cultured (PMID 28017615)
- the compound results in increased osteoblast differentiation, in Osteoblasts (PMID 24496638)
- the compound results in increased osteoblast differentiation, in Osteoblasts, Cells, Cultured (PMID 28017615)
- the compound inhibits the reaction [Ethanol results in increased protein modification process], in Liver, Cell Line, Tumor (PMID 28119953)
- the compound inhibits the reaction [Rotenone results in increased reactive oxygen species metabolic process], in Substantia Nigra, Dopaminergic Neurons, Cells, Cultured (PMID 25263579)
- 3-methyladenine inhibits the reaction [the compound inhibits the reaction [Glucose affects regulation of mitochondrial membrane potential]], in Heart, Myoblasts, Cell Line (PMID 29128638)
- bafilomycin A1 inhibits the reaction [the compound inhibits the reaction [Glucose affects regulation of mitochondrial membrane potential]], in Heart, Myoblasts, Cell Line (PMID 29128638)
- the compound inhibits the reaction [Glucose affects regulation of mitochondrial membrane potential], in Heart, Myoblasts, Cell Line (PMID 29128638)
- the compound inhibits the reaction [Rotenone affects regulation of mitochondrial membrane potential], in Substantia Nigra, Dopaminergic Neurons, Cells, Cultured (PMID 25263579)
- Sirolimus promotes the reaction [the compound inhibits the reaction [Glucose affects regulation of mitochondrial membrane potential]], in Heart, Myoblasts, Cell Line (PMID 29128638)
- ULK1 protein affects the reaction [the compound inhibits the reaction [Glucose affects regulation of mitochondrial membrane potential]], in Heart, Myoblasts, Cell Line (PMID 29128638)

Compound: N-(1,3-benzodioxol-5-ylmethyl)-2,6-dichlorobenzamide (MeSH C531525)
